Relations of Homo sapiens TIMELESS in Comparative Toxicogenomics Database, through Pathway Commons
This database curates links between chemicals and genes. Its gene-to-gene pairs are inferred by rule, often only because both genes are linked to the same chemical, so the cited papers may not show a direct effect.

TIMELESS changes the state of CGAS [PMID 36435412]; PARP1 [PMID 36435412].
TIMELESS has its expression controlled by NOG [PMID 27188386].
TIMELESS has its state changed by ABCC2 [PMID 31348918, 36435412]; AQP7 [PMID 11972053, 32406909]; AQP9 [PMID 11972053, 19341753, 32406909]; AS3MT [PMID 28537708, 32406909]; BLK [PMID 36435412]; CTSL [PMID 23968587, 32406909]; GSTO1 [PMID 16930657, 32406909]; PNP [PMID 12928150, 19248796, 32406909]; SLCO1B1 [PMID 16479312, 23564645, 32406909, 36435412]; SLCO1B3 [PMID 17369605, 25456266, 26134461, 36435412].
TIMELESS is affected by 17beta-estradiol [PMID 15223131, 19167446]; 2-palmitoylglycerol [PMID 37199045]; Arsenic Trioxide [PMID 20458559]; Dasatinib [PMID 20579391]; Enterolactone [PMID 19167446]; FR900359 [PMID 37730182]; N(alpha)-methyl-L-tryptophan [PMID 31054353]; Resveratrol [PMID 19167446, 23557933]; acrylamide [PMID 32763439]; all-trans-retinoic acid [PMID 33167477]; arsenite(3-) [PMID 32406909]; benzo[a]pyrene [PMID 27901495]; bis(2-ethylhexyl) phthalate [PMID 31163220]; caffeine [PMID 35688186]; cisplatin [PMID 27392435, 27594783]; copper(II) sulfate [PMID 19549813]; coumestrol [PMID 19167446]; cyclosporin A [PMID 20106945, 25562108]; dioxygen [PMID 26516004]; dorsomorphin [PMID 27188386]; fulvestrant [PMID 19016759]; geraniol [PMID 27683099]; menadione [PMID 20044591]; microcystin-LR [PMID 36435412]; paracetamol [PMID 22230336].
TIMELESS is affected by perfluorononanoic acid [PMID 32588087]; phenethyl isothiocyanate [PMID 26678675]; phenobarbital [PMID 19136022, 19159669, 23091169]; phenylmercury acetate [PMID 26272509, 27188386]; quercetin [PMID 21632981]; sirolimus [PMID 19016759]; sodium arsenite [PMID 29361514, 34032870]; sunitinib [PMID 31533062]; temozolomide [PMID 31758290]; thapsigargin [PMID 22378314]; troglitazone [PMID 19140230]; urethane [PMID 28818685]; valproic acid [PMID 23179753, 25979313, 26272509, 27188386, 28001369].
TIMELESS is in a complex with G3BP1; PARP1.